Reaction: O2 + Dihomolinoleate <-> Hydroperoxyeicosadienoic acid (SABIO-RK)

Fusarium oxysporum: With incorporation of two atoms of oxygen (EC 1.13.11), FOXB_09004 (F9FRH4). Source: Manganese lipoxygenase of F. oxysporum and the structural basis for biosynthesis of distinct 11-hydroperoxy stereoisomers (PMID 26113537).
  Dihomolinoleate + O2 => Hydroperoxyeicosadienoic acid; rate law Michaelis-Menten; recombinant; pH 9; kcat 0.01067 ± 0.002167 s^-1, concentration(Dihomolinoleate) 0.0001 M, concentration(unknown compound) 6e-07 M